5-phospho-alpha-D-ribose 1-diphosphate biosynthesis in Chlorobaculum tepidum (strain ATCC 49652 / DSM 12025 / NBRC 103806 / TLS) (Chlorobium tepidum)

Class: Metabolic intermediate biosynthesis

Sub-pathway: 5-phospho-alpha-D-ribose 1-diphosphate from D-ribose 5-phosphate (route I)
Step 1 of 1: Ribose-phosphate pyrophosphokinase, gene prs (CT1361), UniProt Q8KCQ2, EC 2.7.6.1
  D-ribose 5-phosphate + ATP = 5-phospho-alpha-D-ribose 1-diphosphate + AMP + H(+) [RHEA:15609]
  Cofactors: Mg(2+)
  Location: Cytoplasm
  Evidence for the pathway: by sequence model
